CUL9 (Homo sapiens): relations recorded in Comparative Toxicogenomics Database
This database curates links between chemicals and genes. Its gene-to-gene pairs are inferred by rule, often only because both genes are linked to the same chemical, so the cited papers may not show a direct effect.

CUL9 has its expression controlled by INS [PMID 28628672].
CUL9 has its state changed by AQP7 [PMID 11972053, 32406909]; AQP9 [PMID 11972053, 19341753, 32406909]; AS3MT [PMID 28537708, 32406909]; CTSL [PMID 23968587, 32406909]; GSTO1 [PMID 16930657, 32406909]; PNP [PMID 12928150, 19248796, 32406909]; SLCO1B1 [PMID 16479312, 32406909].
CUL9 is affected by 3-isobutyl-1-methyl-7H-xanthine [PMID 28628672]; 4,4'-sulfonyldiphenol [PMID 28628672]; CGP 52608 [PMID 28238834]; FR900359 [PMID 37730182]; acrylamide [PMID 32763439]; arsenite(3-) [PMID 32406909]; beryllium sulfate [PMID 35679967]; bisphenol A [PMID 31601247]; bisphenol F [PMID 28628672]; cisplatin [PMID 27392435]; dexamethasone [PMID 25047013, 28628672]; doxorubicin [PMID 29803840]; ethyl methanesulfonate [PMID 23649840]; formaldehyde [PMID 23649840]; fulvestrant [PMID 31601247]; indometacin [PMID 28628672]; methyl methanesulfonate [PMID 23649840]; ozone [PMID 35430440]; temozolomide [PMID 31758290].
CUL9 is in a complex with G3BP1; RORA.